Automatic matches of the figure's words to Homo sapiens gene names (unchecked): PRX, TF, CAT, HSF1

Caption: Contractions initially lead to activation of NADPH oxidase (probably Nox2) within muscle. This occurs through rapid translocation of the regulatory sub‐units of NADPH oxidase to a muscle membrane and assembly of the catalytic enzyme. It is currently unknown how contractile activity leads to activation of this enzyme. The NADPH oxidase generates superoxide that is rapidly converted to H2O2. Some evidence suggests that the major NADPH oxidases predominantly generate superoxide on the outside of the muscle fibre with some H2O2 generated rapidly diffusing into the fibre although this is not firmly established. The process by which the increased H2O2 leads to activation of transcriptional responses is the subject of debate, but the conventional view is that local concentrations of H2O2 are sufficiently high for it to diffuse through the cytoplasm and interact with redox‐sensitive components of pathways activating various transcription factors (shown as a dashed line in the scheme). Note that the cytoplasm contains various enzymes that can degrade H2O2 and compounds (e.g. glutathione) with which it can react. The alternative pathway involves the reaction of low levels of H2O2 with a highly reactive protein (e.g. Prx or Trx) that is closely associated with the NADPH oxidase with subsequent formation of disulphides and disulphide exchange with partner proteins thus transferring oxidising equivalents from H2O2 to proteins with which it would not react at low concentrations. Subsequent activation of the TF occurring through disulphide exchange with a key signalling protein. This pathway has not yet been shown to occur in skeletal muscle. Ageing appears to influence the overall scheme leading to an inability of contractile activity to further activate these transcription factors, but it is currently unknown how this occurs. GPx, glutathione peroxidase; CAT, catalase; Prx, peroxiredoxin; IKK, I kappa B kinase; TF, transcription factor.
Paper: Role of reactive oxygen species in age‐related neuromuscular deficits. Malcolm J. Jackson, et al. J Physiol. 2016 Apr 15;594(8):1979-1988. PMC4933106, Figure 1
Pathway figure: Role of reactive oxygen species in age‐related neuromuscular deficits
